Pathway figure: Schema summarizing synergistic effects of suberoylanilide hydroxamic acid (SAHA) and parthenolide PN in triple-negative breast cancer cells prepared based on Carlisi et al.,
Paper: Parthenolide as Cooperating Agent for Anti-Cancer Treatment of Various Malignancies. Malgorzata Sztiller-Sikorska, et al. Pharmaceuticals (Basel). 2020 Aug;13(8):194. PMC7466132, Figure 3

Caption: Schema summarizing synergistic effects of suberoylanilide hydroxamic acid (SAHA) and parthenolide PN in triple-negative breast cancer cells prepared based on Carlisi et al., []. SAHA (histone deacetylase 1 inhibitor, HDACIs) and PN used in combination lead to several epigenetic modifications as SAHA induces hyperacetylation of histones H3 and H4 and PN downregulates DNA methyltransferase 1 (DNMT1). These modifications, together with reduced glutathione (GSH) depletion induced by combined treatment with SAHA and PN, trigger apoptosis. While PN restrains pro-survival autophagy that is induced by SAHA, SAHA prevents cytoprotective effects of PN on AKT/mammalian target of rapamycin (mTOR)/nuclear factor erythroid 2-related factor 2 (NRF2) pathway. SAHA does not influence the inhibitory effect of PN on nuclear factor kappa B (NF-κB) activity.
